complement C4 components
Signalling relations curated in SPIKE. Organism: Homo sapiens.

- Family with members: C4A, C4B
- Upstream: C4BP inhibits (-) complement C4 components [Blom 2003, PMID 12893820]